Dao (MGI:MGI:94859)
GO-CAM causal activity model. Organism: Mus musculus.

Annotated activities:
- Dao acts causally upstream of or within L-leucine metabolic process [mutant phenotype: PMID 15026304]